rltgr (ZFIN:ZDB-GENE-100727-4)
Organism: Danio rerio
Type: Gene Ontology causal activity model

Annotated activities:
- rltgr acts causally upstream of or within lateral line development [PMID 29044184]
- rltgr acts causally upstream of or within G protein-coupled receptor signaling pathway [PMID 20566865]
- rltgr has not ligand-gated monoatomic ion channel activity [PMID 20566865]
Other statements:
- rltgr (contributes to ligand-gated monoatomic ion channel activity) [PMID 20566865]
- rltgr (located in microvillus) [PMID 29044184]
- rltgr (located in plasma membrane) [PMID 20566865]